Enzyme: heme o synthase
EC 2.5.1.141
Class: Transferases > Transferring alkyl or aryl groups, other than methyl groups > Transferring alkyl or aryl groups, other than methyl groups (only sub-subclass identified to date)
Systematic name: (2E,6E)-farnesyl-diphosphate:protoheme IX farnesyltranstransferase
Also called: ctaB (gene name); COX10 (gene name)

[Reaction]
- (2E,6E)-farnesyl diphosphate + protoheme IX + H2O = diphosphate + ferroheme o

[Reactions in KEGG]
- Heme + H2O + trans,trans-Farnesyl diphosphate <=> Heme O + Diphosphate (R07411)

[Substrates]
- (2E,6E)-farnesyl diphosphate; protoheme IX; H2O

[Products]
- diphosphate; ferroheme o

[Pathways]
- Porphyrin metabolism (map00860)
- Metabolic pathways (map01100)
- Biosynthesis of secondary metabolites (map01110)

[Comment]
- The enzyme, found in many archaea, bacteria, and eukaryotes, produces heme o, which in many cases is further modified into heme a. In organisms that produce heme a, the enzyme forms a complex with heme a synthase. In some archaeal species the enzyme transfers a geranylgeranyl group instead of a farnesyl group.

[Orthologs]
- heme o synthase (COX10, ctaB, K02257): human COX10; budding yeast COX10; Arabidopsis COX10; E. coli cyoE

[History]
- EC 2.5.1.141 created 2017

[References]
- Saiki K et al. Heme O biosynthesis in Escherichia coli: the cyoE gene in the cytochrome bo operon encodes a protoheme IX farnesyltransferase. Biochem Biophys Res Commun 189:1491-7 (1992) PMID:1336371
- Svensson B et al. Bacillus subtilis CtaA and CtaB function in haem A biosynthesis. Mol Microbiol 10:193-201 (1993) PMID:7968515
- Glerum DM and Tzagoloff A. Isolation of a human cDNA for heme A:farnesyltransferase by functional complementation of a yeast cox10 mutant. Proc Natl Acad Sci U S A 91:8452-6 (1994) PMID:8078902
- Lubben M and Morand K. Novel prenylated hemes as cofactors of cytochrome oxidases. Archaea have modified hemes A and O. J Biol Chem 269:21473-9 (1994) PMID:8063781
- Brown BM et al. Heme O synthase and heme A synthase from Bacillus subtilis and Rhodobacter sphaeroides interact in Escherichia coli. Biochemistry 43:13541-8 (2004) PMID:15491161
- Mogi T. Over-expression and characterization of Bacillus subtilis heme O synthase. J Biochem 145:669-75 (2009) PMID:19204012
